Reaction: L-adenosylselenohomocysteine [side 1] = L-adenosylselenohomocysteine [side 2]
Mass and charge balanced. Transport between compartments.
Compounds:
- L-adenosylselenohomocysteine (MNXM1104119; chebi:77028), C14H20N6O5Se, charge 0, SMILES NC1=NC=NC2=C1N=CN2[C@@H]1O[C@H](C[Se]CC[C@H](N)C(=O)O)[C@@H](O)[C@H]1O

The same reaction in each source database:
- BiGG: Se-Adenosylselenohomocysteine [nucleus] = Se-Adenosylselenohomocysteine [cytosol]

Names: Se-adenosyl-seleno-L-homocysteine nuclear transport

Source identifiers: BiGG SEAHCYStn
MetaNetX MNXR104303
